YBR137W (SGD:S000000341)
Organism: Saccharomyces cerevisiae S288C
Type: Gene Ontology causal activity model

Annotated activities:
- YBR137W has no recorded molecular function [no data found: GO_REF:0000015]
- YBR137W acts in post-translational protein targeting to endoplasmic reticulum membrane [genetic interaction: PMID 25288638]
Other statements:
- YBR137W (located in cytoplasm) [direct assay: PMID 11266464]
- YBR137W (part of TRC complex) [direct assay: PMID 20850366]